(R)-mevalonate biosynthesis in Strongylocentrotus purpuratus (Purple sea urchin)

Class: Metabolic intermediate biosynthesis

Sub-pathway: (R)-mevalonate from acetyl-CoA
Step 3 of 3: 3-hydroxy-3-methylglutaryl-coenzyme A reductase, gene HMGCR, UniProt P16393, EC 1.1.1.34
  (R)-mevalonate + 2 NADP(+) + CoA = (3S)-3-hydroxy-3-methylglutaryl-CoA + 2 NADPH + 2 H(+) [RHEA:15989]
  Location: Endoplasmic reticulum membrane; Multi-pass membrane protein
